HRNR: innate immunity interactions
Curated in InnateDB. Organism: Homo sapiens.

- Complex of 103 interactors (physical association). anti bait coimmunoprecipitation, peripheral blood, PMID 22278372